SFTPA1: innate immunity interactions
Curated in InnateDB. Organism: Homo sapiens.

- DEFA1 interacts with SFTPA1 (physical association). pull down, mature neutrophil, peripheral blood, PMID 21204009
- DEFB103A physically interacts with SFTPA1 (physical interaction). surface plasmon resonance array, PMID 22418431
- DSP interacts with SFTPA1 (physical association). pull down, mature neutrophil, peripheral blood, PMID 21204009
- LY96 physically interacts with SFTPA1 (physical interaction). solid phase assay, PMID 16754682; surface plasmon resonance, PMID 16754682
- MPO interacts with SFTPA1 (physical association). pull down, mature neutrophil, peripheral blood, PMID 21204009
- SFTPA1 physically interacts with TLR4 (physical interaction). solid phase assay, PMID 16754682; surface plasmon resonance, PMID 16754682
- TLR2 physically interacts with SFTPA1 (physical interaction). solid phase assay, PMID 11724772; far western blotting, PMID 11724772